Pathway figure: Signalling pathways involved in HMGB1‐induced HIF‐1A expression and angiogenesis in human TMJ perforated disc cells
Paper: HMGB1‐induced angiogenesis in perforated disc cells of human temporomandibular joint. Yaping Feng, et al. J Cell Mol Med. 2018 Feb;22(2):1283-1291. PMC5783830, F5
Text mining of the figure suggests these Homo sapiens genes: VEGFD, MAPK3, MAPK1, MAPK12, VEGFC, VEGFB, MAPK13, VEGFA, MAPK9, HMGB1, PGF, MAPK8, HIF1A, MAPK14, MAPK11, MAPK10

Caption: Schematic diagram of signalling pathways involved in HMGB1‐induced HIF‐1α expression and angiogenesis in human TMJ perforated disc cells. HMGB1 activates ERK, JNK pathway, leading to the up‐regulation of HIF‐1α, contributing to the VEGF expression and activity, promoting angiogenesis in human TMJ perforated disc cells.
